MNXR204781: reaction in the MetaNetX namespace

Reaction: NADH (MNXM10) + acetyl-CoA (MNXM1104266) + 3,6,9,12-octadecatetraenoylcoa (MNXM1560273) + H(+) (MNXM1) = CoA (MNXM727276) + 2,5,8,11,14-Eicosapentaenoyl Coenzyme A (MNXM744697) + NAD(+) (MNXM8) + H2O (WATER)
Mass and charge balanced.
Compounds:
- NADH (MNXM10; chebi:57945), C21H27N7O14P2, charge -2, SMILES NC(=O)C1=CN([C@@H]2O[C@H](COP(=O)([O-])OP(=O)([O-])OC[C@H]3O[C@@H](N4C=NC5=C4N=CN=C5N)[C@H](O)[C@@H]3O)[C@@H](O)[C@H]2O)C=CC1
- acetyl-CoA (MNXM1104266; chebi:57288), C23H34N7O17P3S, charge -4, SMILES CC(=O)SCCNC(=O)CCNC(=O)[C@H](O)C(C)(C)COP(=O)([O-])OP(=O)([O-])OC[C@H]1O[C@@H](N2C=NC3=C2N=CN=C3N)[C@H](O)[C@@H]1OP(=O)([O-])[O-]
- 3,6,9,12-octadecatetraenoylcoa (MNXM1560273; vmhM:3octdectecoa), C39H58N7O17P3S, charge -4, SMILES CCCCC/C=C/C/C=C/C/C=C/C/C=C/CC(=O)SCCN=C([O-])CCN=C([O-])[C@@H](O)C(C)(C)COP(=O)(O)OP(=O)(O)OC[C@@H]1O[C@H](N2C=NC3=C(N)N=CN=C32)[C@@H](O)[C@H]1OP(=O)([O-])[O-]
- H(+) (MNXM1; mnx:PROTON), H, charge 1, SMILES [H+]
- CoA (MNXM727276; chebi:57287), C21H32N7O16P3S, charge -4, SMILES CC(C)(COP(=O)([O-])OP(=O)([O-])OC[C@H]1O[C@@H](N2C=NC3=C2N=CN=C3N)[C@H](O)[C@@H]1OP(=O)([O-])[O-])[C@@H](O)C(=O)NCCC(=O)NCCS
- 2,5,8,11,14-Eicosapentaenoyl Coenzyme A (MNXM744697; biggM:eipencoa), C41H60N7O17P3S, charge -4, SMILES CCCCCC=CCC=CCC=CCC=CCC=CC(=O)SCCNC(=O)CCNC(=O)[C@H](O)C(C)(C)COP(=O)([O-])OP(=O)([O-])OC[C@H]1O[C@@H](N2C=NC3=C(N)N=CN=C32)[C@H](O)[C@@H]1OP(=O)([O-])[O-]
- NAD(+) (MNXM8; chebi:57540), C21H26N7O14P2, charge -1, SMILES NC(=O)C1=CC=C[N+]([C@@H]2O[C@H](COP(=O)([O-])OP(=O)([O-])OC[C@H]3O[C@@H](N4C=NC5=C4N=CN=C5N)[C@H](O)[C@@H]3O)[C@@H](O)[C@H]2O)=C1
- H2O (WATER; mnx:WATER), H2O, charge 0, SMILES [H]O[H]

The same reaction in each source database:
- VMH FAOXC205C184x: Nicotinamide adenine dinucleotide + Coenzyme A + Water + 2,5,8,11,14-eicosapentaenoylcoa => h + Nicotinamide adenine dinucleotide - reduced + Acetyl-CoA + 3,6,9,12-octadecatetraenoylcoa
